Pathway figure: Representative schematic of the proposed TRIF contribution to NFKB-dependent TNFA promoter activation
Paper: Lipopolysaccharide-induced NF-κB nuclear translocation is primarily dependent on MyD88, but TNFα expression requires TRIF and MyD88. Jiro Sakai, et al. Sci Rep. 2017;7:1428. PMC5431130, F4
Automatic matches of the figure's words to Homo sapiens gene names (unchecked): LBP, MYD88, TRAF6, CD14, TLR4, MAL
Automatic matches of the figure's words to Mus musculus gene names (unchecked): Lbp, Myd88, Traf6, Cd14, Mal

Caption: A representative schematic of the proposed TRIF contribution to NF-κB-dependent TNFα promoter activation. LPS activates TLR4 at the cell surface resulting in MyD88 activation via Mal. LPS also promotes TLR4 endocytosis following association with CD14 in the presence of the LPS-binding protein (LBP). TLR4 in the endosome subsequently recruits TRIF via TRAM. TLR4 signalling is transduced sequentially through the MyD88-dependent pathway from the cell membrane and the TRIF-dependent pathway from the endosome. Signals through MyD88-dependent and TRIF-dependent pathways distinctly activate IκB kinase (IKK) via the TNF receptor associated factor 6 (TRAF6) and the kinase receptor interacting protein 1 (RIP1). Activated IKK causes phosphorylation and degradation of IκB followed by NF-κB translocation to the nucleus. In the nucleus, NF-κB activates several promoters. NF-κB requires the cooperation of TRIF-dependent signalling to activate the TNFα promoter. NF-κB also activates promoters of negative regulators including IκB and A20. IκB inactivates NF-κB and leads it to shuttle out of the nucleus. A20 suppresses IKK through inhibition of the upstream signalling.
